A KEGG ortholog group

Pathways:
  Proximal tubule bicarbonate reclamation (map04964)

Diseases:
  Mitochondrial DNA depletion syndrome (H00469)

Functional classification:
  KEGG Orthology (KO) > Brite Hierarchies > Protein families: signaling and cellular processes > Transporters
  Transporters > Solute carrier family (SLC) > SLC25: Mitochondrial carrier

This ortholog is solute carrier family 25 (mitochondrial dicarboxylate transporter), member 10.
KEGG ortholog K13577
Symbol: SLC25A10, DIC

Genes in model organisms:
  Homo sapiens (human): SLC25A10
  Mus musculus (house mouse): Slc25a10
  Drosophila melanogaster (fruit fly): Dic3, Dic4, Dic2, CG6893, Dic1
  Caenorhabditis elegans (nematode): slc-25A10
  Saccharomyces cerevisiae (budding yeast): DIC1
  Arabidopsis thaliana (thale cress): DIC2, DIC3
  Rattus norvegicus (rat): Slc25a10
  Danio rerio (zebrafish): slc25a10a, slc25a10b

Cross-references:
  GO: 0005310
  TC: 2.A.29.2.2 2.A.29.2.3 2.A.29.2.7

References:
  Fiermonte G et al. Organization and sequence of the gene for the human mitochondrial dicarboxylate carrier: evolution of the carrier family. Biochem J 344 Pt 3:953-60 (1999)
  Mizuarai S et al. Identification of dicarboxylate carrier Slc25a10 as malate transporter in de novo fatty acid synthesis. J Biol Chem 280:32434-41 (2005) doi:10.1074/jbc.M503152200
  Lash LH. Mitochondrial glutathione transport: physiological, pathological and toxicological implications. Chem Biol Interact 163:54-67 (2006) doi:10.1016/j.cbi.2006.03.001
  Iacopetta D et al. A novel subfamily of mitochondrial dicarboxylate carriers from Drosophila melanogaster: biochemical and computational studies. Biochim Biophys Acta 1807:251-61 (2011) doi:10.1016/j.bbabio.2010.11.013
